MNXR146892: ATP:nucleoside-diphosphate phosphotransferase

Reaction: ATP (MNXM3) + NDP (MNXM735702) = ADP (MNXM40333) + Nucleoside triphosphate (MNXM729016)
Not balanced or not checked.
Compounds:
- ATP (MNXM3; chebi:30616), C10H12N5O13P3, charge -4, SMILES NC1=NC=NC2=C1N=CN2[C@@H]1O[C@H](COP(=O)([O-])OP(=O)([O-])OP(=O)([O-])[O-])[C@@H](O)[C@H]1O
- NDP (MNXM735702; keggC:C00454), C5H11O10P2*, charge 0, SMILES [*][C@@H]1O[C@H](COP(=O)(O)OP(=O)(O)O)[C@@H](O)[C@H]1O
- ADP (MNXM40333; chebi:456216), C10H12N5O10P2, charge -3, SMILES NC1=NC=NC2=C1N=CN2[C@@H]1O[C@H](COP(=O)([O-])OP(=O)([O-])[O-])[C@@H](O)[C@H]1O
- Nucleoside triphosphate (MNXM729016; keggC:C00201), C5H12O13P3*, charge 0, SMILES [*][C@@H]1O[C@H](COP(=O)(O)OP(=O)(O)OP(=O)(O)O)[C@@H](O)[C@H]1O
EC numbers: 2.7.4.6 (nucleoside-diphosphate kinase)

The same reaction in each source database:
- KEGG R00331 (ATP:nucleoside-diphosphate phosphotransferase): ATP + NDP <=> ADP + Nucleoside triphosphate
